MNXR163848: reaction in the MetaNetX namespace

Reaction: Glandicoline A (MNXM1363672) + [Reduced NADPH---hemoprotein reductase] (MNXM728239) + O2 (MNXM735438) = glandicoline B (MNXM1363716) + [Oxidized NADPH---hemoprotein reductase] (MNXM729103) + H2O (WATER)
Not balanced or not checked.
EC numbers: 1.14.14.-

The same reaction in each source database:
- KEGG R12442: Glandicoline A + [Reduced NADPH---hemoprotein reductase] + Oxygen <=> Glandicoline B + [Oxidized NADPH---hemoprotein reductase] + H2O
